Reaction: hydrogencarbonate + NADH + 3 CO2 + 4 a reduced ferredoxin [iron-sulfur] cluster + 3 ATP + a quinol + NADPH = Quinone + 4 an oxidized ferredoxin [iron-sulfur] cluster + 3 ADP + oxaloacetate + NADP(+) + NAD(+) + 3 phosphate + H2O
Not balanced or not checked.

The same reaction in each source database:
- KEGG: 3 ATP + NADPH + 3 CO2 + HCO3- + NADH + 4 Reduced ferredoxin + Hydroquinone + 6 H+ <=> 3 ADP + NADP+ + Oxaloacetate + 3 Orthophosphate + NAD+ + 4 Oxidized ferredoxin + Quinone + H2O

Names: reductive citrate cycle

Source identifiers: KEGG R13206
MetaNetX MNXR199230
